Pyruvate Metabolism in Homo sapiens
Subsystem of Bordbar2011_TissueSpecific-Adipocyte_MetabolicNetwork (BioModels MODEL1111070000), a genome-scale metabolic model of Homo sapiens. It holds 11 reactions and 16 genes.

reaction | equation | compartment | EC | gene rule | PMID
malic enzyme (NAD), mitochondrial | L-Malate + NAD+ -> CO2 + NADH + Pyruvate | mitochondrion | 1.1.1.38, 1.1.1.39 | NM_002396.3 | -
malic enzyme (NADP) | L-Malate + NADP+ <-> CO2 + NADPH + Pyruvate | mitochondrion | - | NM_001014811.1 or NM_006680.2 or NM_002396.3 | -
pyruvate carboxylase, mitochondrial | ATP + Bicarbonate + Pyruvate -> ADP + H+ + Oxaloacetate + Phosphate | mitochondrion | 6.4.1.1 | NM_022172.1 or NM_000920.2 or NM_001040716.1 | -
Phosphoenolpyruvate carboxykinase (GTP), mitochondrial | GTP + Oxaloacetate -> CO2 + GDP + Phosphoenolpyruvate | mitochondrion | - | NM_004563.2 or NM_001018073.1 | -
malic enzyme (NADP) | L-Malate + NADP+ <-> CO2 + NADPH + Pyruvate | cytoplasm | - | NM_002395.2 | -
pyruvate transport, mitochondrial | H+ [cytoplasm] + Pyruvate [cytoplasm] -> H+ [mitochondrion] + Pyruvate [mitochondrion] | several | - | NM_003051.3 | -
phosphoenolpyruvate carboxykinase (GTP) | GTP + Oxaloacetate -> CO2 + GDP + Phosphoenolpyruvate | cytoplasm | - | NM_002591.2 | -
acetyl-CoA hydrolase | Acetyl-CoA + H2O -> Acetate + CoA + H+ | cytoplasm | 3.1.2.1 | NM_130767.2 | -
acetyl-CoA synthetase | Acetate + ATP + CoA -> Acetyl-CoA + AMP + Diphosphate | cytoplasm | 6.2.1.1 | NM_139274.1 or NM_018677.2 or NM_023928.2 | -
acetyl-CoA hydrolase, mitochondrial | Acetyl-CoA + H2O -> Acetate + CoA + H+ | mitochondrion | - | - | -
acetyl-CoA synthetase | Acetate + ATP + CoA -> Acetyl-CoA + AMP + Diphosphate | mitochondrion | 6.2.1.1 | NM_032501.2 | -